TRAF1 Coordinates Polyubiquitin Signaling to Enhance Epstein-Barr Virus LMP1-Mediated Growth and Survival Pathway Activation
TRAF1 Coordinates Polyubiquitin Signaling to Enhance Epstein-Barr Virus LMP1-Mediated Growth and Survival Pathway Activation. Hannah Greenfeld, et al. PLoS Pathog. 2015 May;11(5):e1004890. PMC4440769, F11

LMP1 recruits TRAF1:TRAF2, which in turn associates with LUBAC. LUBAC attaches M1-pUb chains to LMP1/TRAF1 complexes, which recruits the IKK complex. LMP1 also induces attachment of K63-pUb to TRAF2, which in turn recruits and activates the TAB/TAK1 complex. TAK1 activates downstream MAP kinase and canonical NF-kB pathways.

Possible Homo sapiens genes, matched automatically to the figure's text: SHARPIN, TRAF1, TRAF2, TAB2, TAB3, TAB1
Possible Mus musculus genes, matched automatically to the figure's text: Sharpin, Traf1, Traf2, Tab2, Tab3, Tab1
